primary fluorescent dioxobilin-type chlorophyll catabolite + H2O = O13(4)-desmethyl pFDCC + methanol + H(+)
Rhea reaction RHEA:67176

Left side:
- primary fluorescent dioxobilin-type chlorophyll catabolite [primary fluorescent dioxobilin-type chlorophyll catabolite(1−)]: CHEBI:167885; formula C34H39N4O7, charge -1; SMILES C=CC1=C(C)C(CC2=N/C(=C3\c4[nH]c(CC5NC(=O)C(C)=C5CC)c(C)c4C(=O)[C@@H]3C(=O)OC)[C@@H](CCC(=O)[O-])[C@@H]2C)NC1=O
- H2O [water]: CHEBI:15377; formula H2O, charge 0; SMILES O
Right side:
- O13(4)-desmethyl pFDCC [O134-desmethyl primary fluorescent dioxobilin-type chlorophyll catabolite(2−)]: CHEBI:167889; formula C33H36N4O7, charge -2; SMILES C=CC1=C(C)C(CC2=N/C(=C3\c4[nH]c(CC5NC(=O)C(C)=C5CC)c(C)c4C(=O)[C@@H]3C(=O)[O-])[C@@H](CCC(=O)[O-])[C@@H]2C)NC1=O
- methanol: CHEBI:17790; formula CH4O, charge 0; SMILES CO
- H(+) [hydron]: CHEBI:15378; formula H, charge 1; SMILES [H+]
Reaction SMILES (left to right): C=CC1=C(C)C(CC2=N/C(=C3\C4=C(C(=O)[C@@H]3C(=O)OC)C(C)=C(CC3NC(=O)C(C)=C3CC)N4)[C@@H](CCC(=O)[O-])[C@@H]2C)NC1=O.[H]O[H]>>C=CC1=C(C)C(CC2=N/C(=C3\C4=C(C(=O)[C@@H]3C(=O)[O-])C(C)=C(CC3NC(=O)C(C)=C3CC)N4)[C@@H](CCC(=O)[O-])[C@@H]2C)NC1=O.CO.[H+]
Status: approved, chemically balanced.
Gene Ontology function: GO:0106372 primary fluorescent dioxobilin-type chlorophyll catabolite methylesterase activity

Enzymes curated in Swiss-Prot (1 proteins, 1 organisms):
- Arabidopsis thaliana (Mouse-ear cress): MES16, pFDCC methylesterase MES16 (O23512; physiological direction left-to-right; experimental; PMID:23723324)

Literature: PMID:23723324, PMID:22147518
